Automatic matches of the figure's words to Homo sapiens gene names (unchecked): MVK, HMGCR, HMGCS2, ACAT2, PMVK, ID2, MVD, FDPS, GGPS1, C3, SQLE, TM7SF2, NSDHL, HSD17B7, DHCR24, EBP, SC5D, DHCR7, C2

Caption: An overview of the cholesterol biosynthesis pathway. The enzymes whose transcripts are upregulated upon P4 exposure are shown by asterisks. The full names of the gene symbols are listed in Additional File . The cholesterol is synthesized from acetyl-CoA. HMGCR is the rate limiting enzyme because reduction of 3-hydroxy-3-methylglutaryl CoA to mevalonate is the committed step in cholesterol formation. Mevolanate is converted to isopenthenyl pyrophosphate by three sequential reactions requiring ATP. Then squalene is synthesized from six molecules of isopenthenyl pyrophosphate. Then squalene epoxide is cyclized to lanosterol which is converted into cholesterol. The carbon numbers of some intermediates are shown in parenthesis. P4 upregulates transcripts encoding enzymes located throughout the complex biosynthetic pathway. Whereas PRKAA1/2, PRKAB1/2, PRKAG1/2, the genes for subunits of AMP-dependent protein kinase (AMPK), which inhibits HMGCR, appear not to be regulated by P4 (Additional File ).
Paper: Coordinate up-regulation of TMEM97 and cholesterol biosynthesis genes in normal ovarian surface epithelial cells treated with progesterone: implications for pathogenesis of ovarian cancer. Cathy B Wilcox, et al. BMC Cancer. 2007;7:223-223. PMC2241839, Figure 3
Pathway figure: Cholesterol biosynthesis pathway
